Pathway: selenocysteinyl-tRNA(Sec) biosynthesis
Organism: Synechococcus elongatus (strain ATCC 33912 / PCC 7942 / FACHB-805) (Anacystis nidulans R2)

Class: Aminoacyl-tRNA biosynthesis

Sub-pathway: L-seryl-tRNA(Sec) from L-serine and tRNA(Sec)
Step 1 of 1: Serine--tRNA ligase, gene serS (Synpcc7942_0449), UniProt Q8GMR7, EC 6.1.1.11
  tRNA(Ser) + L-serine + ATP = L-seryl-tRNA(Ser) + AMP + diphosphate + H(+) [RHEA:12292]
  tRNA(Sec) + L-serine + ATP = L-seryl-tRNA(Sec) + AMP + diphosphate + H(+) [RHEA:42580]
  Location: Cytoplasm
  Evidence for the pathway: by sequence model
